Koduru2022 - Lactococcus lactis subsp. cremoris NZ9000 (BioModels MODEL2210190009): Pyruvate metabolism
Organism: Lactococcus cremoris subsp. cremoris NZ9000
18 reactions and 23 genes.

1. alcohol dehydrogenase ethanol NAD, EC 1.1.1.1
   Ethanol + Nicotinamide adenine dinucleotide <-> Acetaldehyde + H + Nicotinamide adenine dinucleotide reduced  (cytoplasm)
   Genes: COBRAProtein71 or COBRAProtein7

2. acetaldehyde dehydrogenase acetylating, EC 1.2.1.10
   Acetaldehyde + Coenzyme_A + Nicotinamide adenine dinucleotide <-> Acetyl_CoA + H + Nicotinamide adenine dinucleotide reduced  (cytoplasm)
   Genes: COBRAProtein7

3. pyruvate dehydrogenase (dihydrolipoamide) reversible, EC 2.3.1.12
   S-Acetyldihydrolipoamide + Coenzyme_A <-> Acetyl_CoA + Dihydrolipoamide  (cytoplasm)
   Genes: COBRAProtein408

4. Formate C acetyltransferase, EC 2.3.1.54
   Coenzyme_A + Pyruvate <-> Acetyl_CoA + Formate  (cytoplasm)
   Genes: COBRAProtein419 and COBRAProtein420

5. pyruvate synthase
   Coenzyme_A + fdxo-42 + Pyruvate <-> Acetyl_CoA + CO2 + fdxr-42 + H  (cytoplasm)
   Genes: COBRAProtein461

6. phosphotransacetylase, EC 2.3.1.8
   Acetyl_CoA + Phosphate <-> Acetyl_phosphate + Coenzyme_A  (cytoplasm)
   Genes: COBRAProtein490

7. acylphosphatase, EC 3.6.1.7
   Acetyl_phosphate + H2O -> Acetate + H + Phosphate  (cytoplasm)
   Genes: COBRAProtein586

8. acetate-CoA ligase, EC 6.2.1.1
   Acetate + ATP + Coenzyme_A -> Acetyl_CoA + AMP + Diphosphate  (cytoplasm)
   Genes: COBRAProtein617

9. pyruvate dehydrogenase, EC 1.2.4.1
   Coenzyme_A + Nicotinamide adenine dinucleotide + Pyruvate -> Acetyl_CoA + CO2 + Nicotinamide adenine dinucleotide reduced  (cytoplasm)
   Genes: COBRAProtein409 and COBRAProtein406 and COBRAProtein408 and COBRAProtein407

10. Pyruvate dehydrogenase (dihydrolipoamide dehydrogenase) reversible, EC 1.8.1.4
   Dihydrolipoamide + Nicotinamide adenine dinucleotide <-> H + Lipoamide + Nicotinamide adenine dinucleotide reduced  (cytoplasm)
   Genes: COBRAProtein407 and COBRAProtein417

11. pyruvate dehydrogenase (acetyl-transferring), EC 1.2.4.1
   H + Lipoamide + Pyruvate -> S-Acetyldihydrolipoamide + CO2  (cytoplasm)
   Genes: COBRAProtein409 and COBRAProtein406

12. lactoylglutathione lyase, EC 4.4.1.5
   Reduced_glutathione + Methylglyoxal -> (R)-S-Lactoylglutathione  (cytoplasm)
   Genes: COBRAProtein592 or COBRAProtein593

13. D-lactate dehydratase, EC 4.2.1.130
   H2O + Methylglyoxal -> D-Lactate  (cytoplasm)
   Genes: COBRAProtein616

14. malic enzyme (NADP), EC 1.1.1.40
   L_Malate + Nicotinamide adenine dinucleotide phosphate -> CO2 + Nicotinamide adenine dinucleotide phosphate reduced + Pyruvate  (cytoplasm)
   Genes: COBRAProtein341

15. L lactate dehydrogenase, EC 1.1.1.27
   H + Nicotinamide adenine dinucleotide reduced + Pyruvate <-> L_Lactate + Nicotinamide adenine dinucleotide  (cytoplasm)
   Genes: COBRAProtein343 or COBRAProtein345 or COBRAProtein344 or COBRAProtein342

16. pyruvate carboxylase, EC 6.4.1.1
   ATP + Bicarbonate + Pyruvate -> ADP + H + Oxaloacetate + Phosphate  (cytoplasm)
   Genes: COBRAProtein416

17. oxaloacetate decarboxylase, EC 4.1.1.3
   H + Oxaloacetate -> CO2 + Pyruvate  (cytoplasm)
   Genes: COBRAProtein341

18. pyruvate oxidase, EC 1.2.3.3
   H + O2 + Phosphate + Pyruvate -> Acetyl_phosphate + CO2 + Hydrogen_peroxide  (cytoplasm)
   Genes: COBRAProtein499